Regulated entity: TFEB
Type: protein
Organism: Homo sapiens
Identifier: P19484
Protein name: Transcription factor EB

Curated causal relations that act on it:
PPP2CA (Serine/threonine-protein phosphatase 2A catalytic subunit alpha isoform) up-regulates the activity of TFEB by dephosphorylation at Ser211 (LVGVTSSsCPADLTQ), Ser114 (HISPAQGsPKPPPAA), Ser109 (NKFAAHIsPAQGSPK), Ser122 (PKPPPAAsPGVRAGH).
  Evidence (PMID 29945972; in vitro): MS analysis revealed that PP2A dephosphorylates TFEB at several residues, including Ser-109, Ser-114, Ser-122, and Ser-211, thus facilitating TFEB activation.

PPP3CB (Serine/threonine-protein phosphatase 2B catalytic subunit beta isoform) up-regulates the activity of TFEB by dephosphorylation at Ser211 (LVGVTSSsCPADLTQ), Ser142 (AGNSAPNsPMAMLHI).
  Evidence (PMID 26000950; Homo sapiens, HEK-293 cell): Lysosomal Ca2+ release via mucolipin 1 (MCOLN1) activates calcineurin, which binds and de-phosphorylates TFEB, thus promoting its nuclear translocation.

CDK4 (Cyclin-dependent kinase 4) up-regulates the activity of TFEB by phosphorylation.
  Evidence (PMID 32662822; Homo sapiens): CDK4 and CDK6 phosphorylate TFEB and TFE3.

CDK6 (Cyclin-dependent kinase 6) up-regulates the activity of TFEB by phosphorylation.
  Evidence (PMID 32662822; Homo sapiens): CDK4 and CDK6 phosphorylate TFEB and TFE3.

PRKCB (Protein kinase C beta type) up-regulates the activity of TFEB by phosphorylation at Ser467 (KASSRRSsFSMEEGD), Ser466 (SKASSRRsSFSMEEG).
  Evidence (PMID 23599343; Mus musculus, osteoclast): This occurs following PKCβ phosphorylation of TFEB on three serine residues located in its last 15 amino acids. This post-translational modification stabilizes and increases the activity of this transcription factor.

ABL1 (Tyrosine-protein kinase ABL1) down-regulates the activity of TFEB by phosphorylation.
  Evidence (PMID 33163944; Homo sapiens): Our data show that c-Abl promotes TFEB tyrosine phosphorylation and that its inhibition induces TFEB activity. c-Abl Inhibition Activates TFEB and Promotes Cellular Clearance in a Lysosomal Disorder Summary The transcription factor EB ( TFEB ) has emerged as a master regulator of lysosomal biogenesis , exocytosis , and autophagy , promoting the clearance of substrates stored in cells .

MAP4K3 (Mitogen-activated protein kinase kinase kinase kinase 3) down-regulates the activity of TFEB by phosphorylation at Ser3 (sRIGLRMQ).
  Evidence (PMID 29507340; Homo sapiens): However, although our results indicate that MAP4K3 initiates TFEB repression, MAP4K3 also promotes robust mTORC1 activation upon amino acid stimulation - ; hence, MAP4K3 and mTORC1 must ultimately work together to achieve robust suppression of autophagy. Moreover, MAP4K3 serine 3 phosphorylation of TFEB is required for TFEB interaction with mTORC1-Rag GTPase-Ragulator complex and TFEB cytosolic sequestration.

MAPK1 (Mitogen-activated protein kinase 1) down-regulates the activity of TFEB by phosphorylation at Ser142 (AGNSAPNsPMAMLHI).
  Evidence (PMID 21617040; Homo sapiens, HeLa cell): Evidence for ERK2-mediated TFEB phosphorylation came from ERK2-TFEB coimmuno-precipitation (fig. S12C) in normal but not in starved medium and from a peptide-based kinase assay showing that mutation of Ser142 to alanine abolished ERK2-mediated phosphorylation (

MTOR (Serine/threonine-protein kinase mTOR) down-regulates the activity of TFEB by phosphorylation at Ser142 (AGNSAPNsPMAMLHI), Ser211 (LVGVTSSsCPADLTQ); acting in mTORC1.
  Evidence (PMID 22343943; Homo sapiens, HEK-293 cell): Here, we have used an mTORC1 in-vitro kinase assay and a phosphoantibody to demonstrate that serine S142, which we previously found to be phosphorylated by ERK2, is also phosphorylated by mTOR and that this phosphorylation has a crucial role in controlling TFEB subcellular localization and activity.
  Evidence (PMID 22692423; Homo sapiens, HeLa cell): Our data points to the lysosome as the site where mTORC1-dependent phosphorylation of TFEB occurs. [...]Our study has revealed a specific role for phosphorylation of TFEB S211 in the negative regulation of the nuclear abundance of TFEB. This occurs through the promotion of 14-3-3 binding and the masking of the nearby NLS on TFEB.

mTORC1 (complex: MTOR, RPTOR, DEPTOR, AKT1S1, MLST8) down-regulates the activity of TFEB by phosphorylation at Ser211 (LVGVTSSsCPADLTQ), Ser142 (AGNSAPNsPMAMLHI); acting in mTORC1.
  Evidence (PMID 22692423; Homo sapiens, HeLa cell): Our data points to the lysosome as the site where mTORC1-dependent phosphorylation of TFEB occurs. [...]Our study has revealed a specific role for phosphorylation of TFEB S211 in the negative regulation of the nuclear abundance of TFEB. This occurs through the promotion of 14-3-3 binding and the masking of the nearby NLS on TFEB.
  Evidence (PMID 22343943; Homo sapiens, HEK-293 cell): Here, we have used an mTORC1 in-vitro kinase assay and a phosphoantibody to demonstrate that serine S142, which we previously found to be phosphorylated by ERK2, is also phosphorylated by mTOR and that this phosphorylation has a crucial role in controlling TFEB subcellular localization and activity.